[protein]-C-terminal S-[(2E,6E)-farnesyl]-L-cysteine methyl ester (cpd42244) in ModelSEED biochemistry

Formed in:
- S-Adenosyl-L-methionine + [protein]-C-terminal S-[(2E,6E)-farnesyl]-L-cysteine <=> S-Adenosyl-homocysteine + [protein]-C-terminal S-[(2E,6E)-farnesyl]-L-cysteine methyl ester (rxn49422)
Consumed in:
- H2O + [protein]-C-terminal S-[(2E,6E)-farnesyl]-L-cysteine methyl ester <=> H+ + Methanol + [protein]-C-terminal S-[(2E,6E)-farnesyl]-L-cysteine (rxn52641)